Organism: Rattus norvegicus
Source: CORUM 5.0

Subunits:
- Agtr1
- Jak2

Complex: Agtr1-Jak2 complex